# cysteine desulfurase (Cysteine desulfurase, iscS, UniProt P0A6B7)

Organism: Escherichia coli K-12
EC: 2.8.1.7
Copies in the complex: 2

## Function
Involved in metabolic process. Catalyzes the removal of elemental sulfur and selenium atoms from cysteine and selenocysteine to produce alanine. Functions as a sulfur delivery protein for NAD, biotin and Fe-S cluster synthesis. Transfers sulfur on 'Cys-456' of thiI in a transpersulfidation reaction. Transfers sulfur on 'Cys-19' of tusA in a transpersulfidation reaction. Functions also as a selenium delivery protein in the pathway for the biosynthesis of selenophosphate.

## Reactions catalysed
L-Cysteine + an [L-cysteine desulfurase] L-cysteine persulfide => an [L-cysteine desulfurase] L-cysteine persulfide + L-Alanine